Organism: Homo sapiens

Regulation collected from pathway and interaction resources:
LILRB2 (Leukocyte immunoglobulin-like receptor subfamily B member 2) acts on [this gene product] [Cellinker, Wojtowicz2020; PMID 32822567]
MUC1 (Mucin-1) acts on [this gene product] [connectomeDB2020; PMID 27595232]
PDGFRB (Platelet-derived growth factor receptor beta) acts on [this gene product] [Cellinker, Wojtowicz2020; PMID 32822567]
SIGLEC8 (Sialic acid-binding Ig-like lectin 8) acts on [this gene product] [Cellinker, Wojtowicz2020; PMID 32822567]

Intercellular roles and location: adhesion, cell adhesion, cell surface, extracellular, intracellular, ligand, plasma membrane, plasma membrane transmembrane, receptor, transmembrane, transmembrane predicted

Target: SIGLEC9
Identifier: Q9Y336
Protein name: Sialic acid-binding Ig-like lectin 9